Curated chemical-gene interactions, Comparative Toxicogenomics Database (part 2 of 2)
Organism: Rattus norvegicus

- [Quercetin co-treated with the compound] affects glutathione metabolic process, in Brain (PMID 12242689)
- [[Quercetin co-treated with the compound] affects glutathione metabolic process] which results in decreased abundance of Glutathione, in Brain (PMID 12242689)
- the compound inhibits the reaction [lead acetate results in decreased glutathione peroxidase activity], in Kidney (PMID 32116774)
- [epigallocatechin gallate co-treated with the compound] inhibits the reaction [Cisplatin results in decreased glutathione peroxidase activity], in Liver, Mitochondria (PMID 33393703)
- [Biotin co-treated with the compound] inhibits the reaction [Aluminum Chloride results in increased inflammatory response], in Brain (PMID 32383521)
- the compound inhibits the reaction [Aluminum Chloride results in increased inflammatory response], in Brain (PMID 32383521)
- the compound inhibits the reaction [Atorvastatin results in increased lactate dehydrogenase activity], in Muscles (PMID 27345130)
- the compound inhibits the reaction [sodium arsenite results in increased lactate dehydrogenase activity], in Serum (PMID 27174133)
- [epigallocatechin gallate co-treated with the compound] inhibits the reaction [Cisplatin results in increased L-aspartate:2-oxoglutarate aminotransferase activity], in Serum (PMID 33393703)
- the compound inhibits the reaction [lead acetate results in increased leukocyte migration involved in inflammatory response], in Kidney (PMID 32116774)
- the compound inhibits the reaction [Methotrexate results in increased leukocyte migration involved in inflammatory response], in Ovary (PMID 33745333)
- the compound inhibits the reaction [Methotrexate results in increased leukocyte migration involved in inflammatory response], in Uterus (PMID 33745333)
- the compound inhibits the reaction [Risperidone results in increased leukocyte migration involved in inflammatory response], in Liver (PMID 27387968)
- [Biotin co-treated with the compound] inhibits the reaction [[Aluminum Chloride affects lipid catabolic process] which results in increased abundance of Malondialdehyde], in Brain (PMID 32383521)
- the compound inhibits the reaction [[Aluminum Chloride affects lipid catabolic process] which results in increased abundance of Malondialdehyde], in Brain (PMID 32383521)
- the compound inhibits the reaction [sodium arsenite results in increased lipid catabolic process], in Heart (PMID 27174133)
- [epigallocatechin gallate co-treated with the compound] inhibits the reaction [[Cisplatin affects lipid catabolic process] which results in increased abundance of Malondialdehyde], in Liver, Mitochondria (PMID 33393703)
- the compound inhibits the reaction [Cisplatin results in increased lipid oxidation], in Kidney (PMID 25382014)
- the compound inhibits the reaction [[Cisplatin results in increased lipid oxidation] which results in increased abundance of Malondialdehyde], in Kidney (PMID 25382014)
- the compound inhibits the reaction [Dichlorvos results in increased lipid oxidation], in Liver, Hepatocytes, Cells, Cultured (PMID 29143438)
- the compound inhibits the reaction [Dichlorvos results in increased lipid oxidation], in Liver, Subcellular Fractions (PMID 29143438)
- the compound inhibits the reaction [[Dichlorvos results in increased lipid oxidation] which results in increased abundance of Malondialdehyde], in Liver, Subcellular Fractions (PMID 29143438)
- the compound inhibits the reaction [[Dichlorvos results in increased lipid oxidation] which results in increased abundance of Thiobarbituric Acid Reactive Substances], in Liver, Hepatocytes, Cells, Cultured (PMID 29143438)
- the compound inhibits the reaction [Lipopolysaccharides results in increased lipid oxidation], in Brain (PMID 11401418)
- the compound inhibits the reaction [[Lipopolysaccharides results in increased lipid oxidation] which results in increased abundance of Malondialdehyde], in Brain (PMID 11401418)
- the compound inhibits the reaction [[Methotrexate results in increased lipid oxidation] which results in increased abundance of Malondialdehyde], in Ovary (PMID 33745333)
- the compound inhibits the reaction [[Methotrexate results in increased lipid oxidation] which results in increased abundance of Malondialdehyde], in Uterus (PMID 33745333)
- the compound inhibits the reaction [Oxygen results in increased lipid oxidation], in Liver (PMID 35212449)
- the compound inhibits the reaction [[Oxygen results in increased lipid oxidation] which results in increased abundance of Malondialdehyde], in Liver (PMID 35212449)
- [epigallocatechin gallate co-treated with the compound] inhibits the reaction [Cisplatin results in increased lipid oxidation], in Kidney (PMID 25382014)
- [epigallocatechin gallate co-treated with the compound] inhibits the reaction [[Cisplatin results in increased lipid oxidation] which results in increased abundance of Malondialdehyde], in Kidney (PMID 25382014)
- the compound inhibits the reaction [Cyclophosphamide results in decreased locomotion involved in locomotory behavior] (PMID 39209270)
- [Biotin co-treated with the compound] inhibits the reaction [Aluminum Chloride results in decreased memory] (PMID 32383521)
- the compound inhibits the reaction [6-hydroxy-5-((p- sulfophenyl)azo)-2-naphthalenesulfonic acid disodium salt affects memory] (PMID 35293019)
- the compound inhibits the reaction [Aluminum Chloride results in decreased memory] (PMID 32383521)
- the compound inhibits the reaction [Risperidone results in increased mitochondrial depolarization], in Hepatocytes (PMID 27387968)
- [epigallocatechin gallate co-treated with the compound] inhibits the reaction [Cisplatin results in increased mitochondrial depolarization], in Liver, Mitochondrial Membranes (PMID 33393703)
- the compound inhibits the reaction [Atorvastatin results in decreased mitochondrion organization], in Muscles (PMID 27345130)
- the compound promotes the reaction [Fluoxetine results in decreased multicellular organismal response to stress] (PMID 29291430)
- the compound promotes the reaction [[Fluoxetine results in decreased multicellular organismal response to stress] which results in decreased expression of HTR2A protein], in Hippocampus (PMID 29291430)
- the compound promotes the reaction [[Fluoxetine results in decreased multicellular organismal response to stress] which results in decreased positive regulation of organ growth], in Adrenal Glands (PMID 29291430)
- the compound promotes the reaction [[Fluoxetine results in decreased multicellular organismal response to stress] which results in increased expression of BDNF protein], in Hippocampus (PMID 29291430)
- the compound promotes the reaction [[Fluoxetine results in decreased multicellular organismal response to stress] which results in increased expression of HTR1A mRNA], in Hippocampus (PMID 29291430)
- the compound promotes the reaction [[Fluoxetine results in decreased multicellular organismal response to stress] which results in increased negative regulation of corticosterone secretion], in Blood (PMID 29291430)
- the compound promotes the reaction [[Fluoxetine results in decreased multicellular organismal response to stress] which results in increased phosphorylation of CREB1 protein], in Hippocampus (PMID 29291430)
- the compound promotes the reaction [[Fluoxetine results in decreased multicellular organismal response to stress] which results in increased phosphorylation of GSK3B protein], in Hippocampus (PMID 29291430)
- the compound promotes the reaction [[Fluoxetine results in decreased multicellular organismal response to stress] which results in increased social behavior] (PMID 29291430)
- the compound results in decreased multicellular organismal response to stress (PMID 29291430)
- [the compound results in decreased multicellular organismal response to stress] which results in decreased expression of HTR2A mRNA, in Hippocampus (PMID 29291430)
- [the compound results in decreased multicellular organismal response to stress] which results in decreased positive regulation of organ growth, in Adrenal Glands (PMID 29291430)
- [the compound results in decreased multicellular organismal response to stress] which results in increased expression of BDNF protein, in Hippocampus (PMID 29291430)
- [the compound results in decreased multicellular organismal response to stress] which results in increased expression of HTR1A mRNA, in Hippocampus (PMID 29291430)
- [the compound results in decreased multicellular organismal response to stress] which results in increased negative regulation of corticosterone secretion, in Blood (PMID 29291430)
- [the compound results in decreased multicellular organismal response to stress] which results in increased phosphorylation of CREB1 protein, in Hippocampus (PMID 29291430)
- [the compound results in decreased multicellular organismal response to stress] which results in increased phosphorylation of GSK3B protein, in Hippocampus (PMID 29291430)
- Fluoxetine promotes the reaction [the compound results in decreased multicellular organismal response to stress] (PMID 29291430)
- Fluoxetine promotes the reaction [[the compound results in decreased multicellular organismal response to stress] which results in decreased expression of HTR2A mRNA], in Hippocampus (PMID 29291430)
- Fluoxetine promotes the reaction [[the compound results in decreased multicellular organismal response to stress] which results in decreased positive regulation of organ growth], in Adrenal Glands (PMID 29291430)
- Fluoxetine promotes the reaction [[the compound results in decreased multicellular organismal response to stress] which results in increased expression of BDNF protein], in Hippocampus (PMID 29291430)
- Fluoxetine promotes the reaction [[the compound results in decreased multicellular organismal response to stress] which results in increased expression of HTR1A mRNA], in Hippocampus (PMID 29291430)
- Fluoxetine promotes the reaction [[the compound results in decreased multicellular organismal response to stress] which results in increased negative regulation of corticosterone secretion], in Blood (PMID 29291430)
- Fluoxetine promotes the reaction [[the compound results in decreased multicellular organismal response to stress] which results in increased phosphorylation of CREB1 protein], in Hippocampus (PMID 29291430)
- Fluoxetine promotes the reaction [[the compound results in decreased multicellular organismal response to stress] which results in increased phosphorylation of GSK3B protein], in Hippocampus (PMID 29291430)
- the compound inhibits the reaction [sodium arsenite results in decreased NADH dehydrogenase (ubiquinone) activity], in Heart, Mitochondria (PMID 27174133)
- [epigallocatechin gallate co-treated with the compound] inhibits the reaction [Cisplatin results in decreased NADH dehydrogenase (ubiquinone) activity], in Liver, Mitochondria (PMID 33393703)
- [epigallocatechin gallate co-treated with the compound] inhibits the reaction [Cisplatin results in increased necrotic cell death], in Hepatocytes (PMID 33393703)
- the compound inhibits the reaction [amphotericin B, deoxycholate drug combination results in increased negative regulation of cell growth], in Kidney Tubules, Proximal (PMID 33740284)
- the compound inhibits the reaction [Risperidone results in increased negative regulation of cell growth], in Hepatocytes (PMID 27387968)
- the compound inhibits the reaction [Dichlorvos results in increased negative regulation of glutathione peroxidase activity], in Liver, Subcellular Fractions (PMID 29143438)
- the compound results in increased negative regulation of glutathione peroxidase activity, in Lung (PMID 35212449)
- the compound inhibits the reaction [Matrines results in increased negative regulation of mitochondrial membrane potential], in Heart, Cells, Cultured (PMID 38723914)
- the compound inhibits the reaction [Dichlorvos results in increased negative regulation of superoxide dismutase activity], in Liver, Subcellular Fractions (PMID 29143438)
- the compound inhibits the reaction [Oxygen results in increased negative regulation of superoxide dismutase activity], in Kidney (PMID 35212449)
- the compound results in increased negative regulation of superoxide dismutase activity, in Kidney (PMID 35212449)
- Oxygen inhibits the reaction [the compound results in increased negative regulation of superoxide dismutase activity], in Kidney (PMID 35212449)
- the compound inhibits the reaction [6-hydroxy-5-((p- sulfophenyl)azo)-2-naphthalenesulfonic acid disodium salt results in increased neuron death], in Prefrontal Cortex (PMID 35293019)
- the compound inhibits the reaction [Cisplatin inhibits the reaction [NGF protein results in increased neuron projection development]], in PC12 Cells (PMID 23434506)
- the compound inhibits the reaction [sodium arsenite results in increased nitric oxide biosynthetic process], in Heart (PMID 27174133)
- [epigallocatechin gallate co-treated with the compound] inhibits the reaction [[Cisplatin affects nitric oxide metabolic process] which results in increased abundance of Nitric Oxide], in Liver, Cytosol (PMID 33393703)
- [epigallocatechin gallate co-treated with the compound] inhibits the reaction [[Cisplatin affects nitric oxide metabolic process] which results in increased abundance of Nitric Oxide], in Liver, Mitochondria (PMID 33393703)
- the compound inhibits the reaction [Methotrexate results in decreased ovarian follicle development], in Ovary (PMID 33745333)
- the compound inhibits the reaction [Lipopolysaccharides results in decreased phospholipid homeostasis], in Brain (PMID 11401418)
- the compound inhibits the reaction [[Lipopolysaccharides results in decreased phospholipid homeostasis] which results in decreased abundance of Phospholipids], in Brain (PMID 11401418)
- the compound inhibits the reaction [Dichlorvos results in increased positive regulation of cell death], in Liver, Hepatocytes, Cells, Cultured (PMID 29143438)
- the compound inhibits the reaction [Cisplatin results in decreased positive regulation of glutathione peroxidase activity], in Kidney (PMID 25382014)
- the compound inhibits the reaction [Lipopolysaccharides results in increased positive regulation of glutathione peroxidase activity], in Brain (PMID 11401418)
- the compound results in increased positive regulation of glutathione peroxidase activity, in Brain (PMID 35212449)
- [epigallocatechin gallate co-treated with the compound] inhibits the reaction [Cisplatin results in decreased positive regulation of glutathione peroxidase activity], in Kidney (PMID 25382014)
- [Sodium Selenite co-treated with the compound] inhibits the reaction [[Cadmium Chloride results in increased positive regulation of luteinizing hormone secretion] which results in increased abundance of Luteinizing Hormone], in Testis (PMID 37967787)
- the compound inhibits the reaction [Dichlorvos results in increased positive regulation of lysosomal membrane permeability], in Liver, Hepatocytes, Cells, Cultured (PMID 29143438)
- the compound inhibits the reaction [Dichlorvos results in increased positive regulation of mitochondrial depolarization], in Liver, Hepatocytes, Cells, Cultured (PMID 29143438)
- the compound inhibits the reaction [Lipopolysaccharides results in increased positive regulation of nitric oxide biosynthetic process], in Brain (PMID 11401418)
- the compound results in increased positive regulation of organ growth, in Lung (PMID 35212449)
- the compound inhibits the reaction [Dichlorvos results in increased positive regulation of reactive oxygen species biosynthetic process], in Liver, Hepatocytes, Cells, Cultured (PMID 29143438)
- the compound inhibits the reaction [Risperidone results in increased positive regulation of reactive oxygen species biosynthetic process], in Hepatocytes (PMID 27387968)
- the compound results in increased positive regulation of response to drug (PMID 29291430)
- [the compound results in increased positive regulation of response to drug] which results in increased susceptibility to Fluoxetine (PMID 29291430)
- [Fluoxetine results in increased positive regulation of response to drug] which results in increased susceptibility to the compound (PMID 29291430)
- the compound inhibits the reaction [Cisplatin results in decreased positive regulation of superoxide dismutase activity], in Kidney (PMID 25382014)
- the compound results in increased positive regulation of superoxide dismutase activity, in Heart (PMID 35212449)
- the compound results in increased positive regulation of superoxide dismutase activity, in Liver (PMID 35212449)
- the compound results in increased positive regulation of superoxide dismutase activity, in Brain (PMID 35212449)
- [epigallocatechin gallate co-treated with the compound] inhibits the reaction [Cisplatin results in decreased positive regulation of superoxide dismutase activity], in Kidney (PMID 25382014)
- Oxygen inhibits the reaction [the compound results in increased positive regulation of superoxide dismutase activity], in Liver (PMID 35212449)
- [Quercetin co-treated with the compound] results in decreased positive regulation of superoxide dismutase activity, in Heart (PMID 12242689)
- [epigallocatechin gallate co-treated with the compound] inhibits the reaction [Cisplatin results in increased protein oxidation], in Liver, Mitochondria (PMID 33393703)
- the compound inhibits the reaction [Chlorpromazine results in decreased proton-transporting ATPase activity, rotational mechanism], in Testis (PMID 33548410)
- the compound results in increased proton-transporting ATPase activity, rotational mechanism, in Testis (PMID 33548410)
- [Taurine co-treated with the compound] inhibits the reaction [Chlorpromazine results in decreased proton-transporting ATPase activity, rotational mechanism], in Testis (PMID 33548410)
- [Taurine co-treated with the compound] results in increased proton-transporting ATPase activity, rotational mechanism, in Testis (PMID 33548410)
- the compound inhibits the reaction [Chlorpromazine results in decreased P-type sodium:potassium-exchanging transporter activity], in Testis (PMID 33548410)
- [Taurine co-treated with the compound] inhibits the reaction [Chlorpromazine results in decreased P-type sodium:potassium-exchanging transporter activity], in Testis (PMID 33548410)
- [Taurine co-treated with the compound] results in increased P-type sodium:potassium-exchanging transporter activity, in Testis (PMID 33548410)
- the compound inhibits the reaction [Antimycin A results in increased reactive oxygen species biosynthetic process], in Kidney, Epithelial Cells, Cell Line (PMID 30266311)
- the compound inhibits the reaction [sodium arsenite results in increased reactive oxygen species biosynthetic process], in Blood (PMID 27174133)
- the compound inhibits the reaction [[Matrines affects reactive oxygen species metabolic process] which results in increased abundance of Reactive Oxygen Species], in Heart, Cells, Cultured (PMID 38723914)
- [epigallocatechin gallate co-treated with the compound] inhibits the reaction [[Cisplatin affects reactive oxygen species metabolic process] which results in increased abundance of Reactive Oxygen Species], in Liver, Cytosol (PMID 33393703)
- [epigallocatechin gallate co-treated with the compound] inhibits the reaction [[Cisplatin affects reactive oxygen species metabolic process] which results in increased abundance of Reactive Oxygen Species], in Liver, Mitochondria (PMID 33393703)
- the compound inhibits the reaction [Isoproterenol results in decreased regulation of cardiac muscle contraction], in Heart Ventricles (PMID 24026955)
- [epigallocatechin gallate co-treated with the compound] inhibits the reaction [Cisplatin results in increased release of cytochrome c from mitochondria], in Liver, Mitochondria (PMID 33393703)
- the compound affects response to hyperoxia, in Tissues (PMID 35212449)
- [the compound co-treated with Vitamin E] inhibits the reaction [Permethrin results in increased response to oxidative stress], in Central Nervous System (PMID 18692543)
- the compound inhibits the reaction [Chlorpromazine results in decreased spermatogenesis], in Epididymis, Spermatozoa (PMID 33548410)
- [Taurine co-treated with the compound] inhibits the reaction [Chlorpromazine results in decreased spermatogenesis], in Epididymis, Spermatozoa (PMID 33548410)
- the compound inhibits the reaction [Chlorpromazine results in decreased sperm capacitation], in Epididymis, Spermatozoa (PMID 33548410)
- [Taurine co-treated with the compound] inhibits the reaction [Chlorpromazine results in decreased sperm capacitation], in Epididymis, Spermatozoa (PMID 33548410)
- the compound inhibits the reaction [Chlorpromazine results in decreased sperm motility], in Epididymis, Spermatozoa (PMID 33548410)
- the compound results in increased sperm motility, in Epididymis, Spermatozoa (PMID 33548410)
- [Taurine co-treated with the compound] inhibits the reaction [Chlorpromazine results in decreased sperm motility], in Epididymis, Spermatozoa (PMID 33548410)
- [Taurine co-treated with the compound] results in increased sperm motility, in Epididymis, Spermatozoa (PMID 33548410)
- the compound inhibits the reaction [sodium arsenite results in decreased succinate dehydrogenase (ubiquinone) activity], in Heart, Mitochondria (PMID 27174133)
- [epigallocatechin gallate co-treated with the compound] inhibits the reaction [Cisplatin results in decreased succinate dehydrogenase (ubiquinone) activity], in Liver, Mitochondria (PMID 33393703)
- [Biotin co-treated with the compound] inhibits the reaction [Aluminum Chloride results in decreased superoxide dismutase activity], in Brain (PMID 32383521)
- the compound inhibits the reaction [Aluminum Chloride results in decreased superoxide dismutase activity], in Brain (PMID 32383521)
- the compound inhibits the reaction [lead acetate results in decreased superoxide dismutase activity], in Kidney (PMID 32116774)
- the compound inhibits the reaction [sodium arsenite results in decreased superoxide dismutase activity], in Heart (PMID 27174133)
- [epigallocatechin gallate co-treated with the compound] inhibits the reaction [Cisplatin results in decreased superoxide dismutase activity], in Liver, Mitochondria (PMID 33393703)
- [Sodium Selenite co-treated with the compound] inhibits the reaction [[Cadmium Chloride results in decreased testosterone biosynthetic process] which results in decreased abundance of Testosterone], in Testis (PMID 37967787)
- the compound inhibits the reaction [sodium arsenite results in increased triglyceride biosynthetic process], in Serum (PMID 27174133)
- the compound inhibits the reaction [sodium arsenite results in decreased ubiquinol-cytochrome-c reductase activity], in Heart, Mitochondria (PMID 27174133)
- [epigallocatechin gallate co-treated with the compound] inhibits the reaction [Cisplatin results in decreased ubiquinol-cytochrome-c reductase activity], in Liver, Mitochondria (PMID 33393703)
- honokiol inhibits the reaction [[Thioacetamide affects ubiquinone biosynthetic process] which results in decreased abundance of the compound], in Hippocampus, Mitochondria (PMID 33522075)
- [Thioacetamide affects ubiquinone biosynthetic process] which results in decreased abundance of the compound, in Hippocampus, Mitochondria (PMID 33522075)
- the compound inhibits the reaction [Oxygen results in increased ubiquinone metabolic process], in Kidney (PMID 35212449)
- the compound inhibits the reaction [[Oxygen results in increased ubiquinone metabolic process] which results in decreased abundance of ubiquinone 9], in Kidney (PMID 35212449)
- the compound results in increased ubiquinone metabolic process, in Heart (PMID 35212449)
- the compound results in increased ubiquinone metabolic process, in Liver (PMID 35212449)
- the compound results in increased ubiquinone metabolic process, in Kidney (PMID 35212449)
- the compound results in increased ubiquinone metabolic process, in Brain (PMID 35212449)
- the compound results in increased ubiquinone metabolic process, in Lung (PMID 35212449)
- the compound results in increased ubiquinone metabolic process, in Plasma (PMID 35212449)
- [the compound results in increased ubiquinone metabolic process] which results in increased abundance of the compound, in Heart (PMID 35212449)
- [the compound results in increased ubiquinone metabolic process] which results in increased abundance of the compound, in Liver (PMID 35212449)
- [the compound results in increased ubiquinone metabolic process] which results in increased abundance of the compound, in Kidney (PMID 35212449)
- [the compound results in increased ubiquinone metabolic process] which results in increased abundance of the compound, in Brain (PMID 35212449)
- [the compound results in increased ubiquinone metabolic process] which results in increased abundance of the compound, in Lung (PMID 35212449)
- [the compound results in increased ubiquinone metabolic process] which results in increased abundance of the compound, in Plasma (PMID 35212449)
- [the compound results in increased ubiquinone metabolic process] which results in increased abundance of ubiquinone 9, in Liver (PMID 35212449)
- [the compound results in increased ubiquinone metabolic process] which results in increased abundance of ubiquinone 9, in Brain (PMID 35212449)
- [the compound results in increased ubiquinone metabolic process] which results in increased abundance of ubiquinone 9, in Plasma (PMID 35212449)
- [daidzein affects ubiquinone metabolic process] which results in decreased abundance of the compound, in Plasma (PMID 39954026)
- [Oxygen co-treated with the compound] results in increased ubiquinone metabolic process, in Heart (PMID 35212449)
- [Oxygen co-treated with the compound] results in increased ubiquinone metabolic process, in Liver (PMID 35212449)
- [Oxygen co-treated with the compound] results in increased ubiquinone metabolic process, in Brain (PMID 35212449)
- [Oxygen co-treated with the compound] results in increased ubiquinone metabolic process, in Lung (PMID 35212449)
- [[Oxygen co-treated with the compound] results in increased ubiquinone metabolic process] which results in decreased abundance of ubiquinone 9, in Heart (PMID 35212449)
- [[Oxygen co-treated with the compound] results in increased ubiquinone metabolic process] which results in increased abundance of the compound, in Heart (PMID 35212449)
- [[Oxygen co-treated with the compound] results in increased ubiquinone metabolic process] which results in increased abundance of the compound, in Liver (PMID 35212449)
- [[Oxygen co-treated with the compound] results in increased ubiquinone metabolic process] which results in increased abundance of the compound, in Brain (PMID 35212449)
- [[Oxygen co-treated with the compound] results in increased ubiquinone metabolic process] which results in increased abundance of the compound, in Lung (PMID 35212449)
- [[Oxygen co-treated with the compound] results in increased ubiquinone metabolic process] which results in increased abundance of ubiquinone 9, in Liver (PMID 35212449)
- [[Oxygen co-treated with the compound] results in increased ubiquinone metabolic process] which results in increased abundance of ubiquinone 9, in Brain (PMID 35212449)
- [[Oxygen co-treated with the compound] results in increased ubiquinone metabolic process] which results in increased abundance of ubiquinone 9, in Lung (PMID 35212449)
- [Oxygen results in increased ubiquinone metabolic process] which results in increased abundance of the compound, in Brain (PMID 35212449)
- the compound inhibits the reaction [[lead acetate affects urea metabolic process] which results in increased abundance of Urea], in Serum (PMID 32116774)
- the compound inhibits the reaction [Cisplatin results in decreased zinc ion homeostasis], in Kidney (PMID 25382014)
- the compound inhibits the reaction [[Cisplatin results in decreased zinc ion homeostasis] which results in decreased abundance of Zinc], in Kidney (PMID 25382014)
- [epigallocatechin gallate co-treated with the compound] inhibits the reaction [Cisplatin results in decreased zinc ion homeostasis], in Kidney (PMID 25382014)
- [epigallocatechin gallate co-treated with the compound] inhibits the reaction [[Cisplatin results in decreased zinc ion homeostasis] which results in decreased abundance of Zinc], in Kidney (PMID 25382014)

Compound: coenzyme Q10 (MeSH C024989)
